deoxyinosine
Gallus gallus, Comparative Toxicogenomics Database, MeSH C012271

Effects on cell and tissue processes:
- [Thiram affects ribonucleoside metabolic process] which results in increased abundance of deoxyinosine, in Heart (PMID 36288636)
